Caption: Carbon-cycling metabolic pathways identified for a) Bacteria and b) Archaeal Euryarchaeota (Blue) and Crenarchaeota-related (Green) lineages at different depths for BCK1 sediment core. Relative signal intensity was normalized by the number of the probes for each indicated metabolic pathway. List of targeted genes for each category are provided in .
Paper: Phylogenetic and Functional Diversity of Microbial Communities Associated with Subsurface Sediments of the Sonora Margin, Guaymas Basin. Adrien Vigneron, et al. PLoS One. 2014;9(8):e104427. PMC4123917, Figure 4
Pathway figure: Phylogenetic and Functional Diversity of Microbial Communities Associated with Subsurface Sediments of the Sonora Margin, Guaymas Basin
